Organism: Ralstonia pickettii (strain 12J)

Sub-pathway: L-methionine from L-homocysteine (MetE route)
Step 1 of 1: 5-methyltetrahydropteroyltriglutamate--homocysteine methyltransferase, gene metE (Rpic_4542), UniProt B2UJ81, EC 2.1.1.14
  5-methyltetrahydropteroyltri-L-glutamate + L-homocysteine = tetrahydropteroyltri-L-glutamate + L-methionine [RHEA:21196]
  Cofactors: Zn(2+)
  Evidence for the pathway: by sequence model

Sub-pathway: O-succinyl-L-homoserine from L-homoserine
Step 1 of 1: Homoserine O-succinyltransferase, gene metXS (Rpic_3723), UniProt B2U7Y8, EC 2.3.1.46
  L-homoserine + succinyl-CoA = O-succinyl-L-homoserine + CoA [RHEA:22008]
  Location: Cytoplasm
  Evidence for the pathway: by sequence model

Pathway: L-methionine biosynthesis via de novo pathway (amino-acid biosynthesis) in Ralstonia pickettii (strain 12J).
